Candidate Homo sapiens genes, from OCR of the figure and alias matching: FGFR1, EGFR, PDGFRA, PTEN, PIK3CA, NF1, IDH1, MYB, MYBL1, ATRX, CDKN2A, TERT, MGMT, BRAF, TP53, RAF1, KRAS

Caption: Signaling pathways relevant to glial neoplasms in adults and children. A variety of signaling pathways are activated through mutations of oncogenes or tumor suppressor genes in diffuse gliomas in adults and children. MAPK pathway activation through receptor tyrosine kinase activation or downstream gene mutations and rearrangements (BRAF, NF1, RAS) is a universal feature of glial neoplasms. The PI3K/mTOR pathway is also activated through receptor tyrosine kinase activation and downstream gene mutations (PTEN, PI3KCA). Other relevant alterations include mutations affecting metabolic and epigenetic pathways (IDH1, IDH2, H3F3A) and telomere activity and/or maintenance (TERT, ATRX). Although there is some overlap regarding the pathways activated in adult and pediatric gliomas, the specific alterations and/or frequencies differ in these two broad subgroups. ERK, extracellular signal-regulated kinase; MEK, mitogen-activated protein kinase kinase; PI3K, phosphatidylinositol 3-kinase.
Paper: Recent Advances on the Molecular Pathology of Glial Neoplasms in Children and Adults. Fausto J. Rodriguez, et al. J Mol Diagn. 2016 Sep;18(5):620-634. PMC5397677, F1
Pathway figure: Signaling pathways relevant to glial neoplasms in adults and children
